Organism: Streptococcaceae
Source: RegPrecise 3
Regulator type: Transcription factor
Genomes: Lactococcus lactis subsp. cremoris SK11 (5 genes); Lactococcus lactis subsp. lactis Il1403 (5 genes)
Most common sites: TTTGTAAAATATTTTCTGA, TCAGAAAATATTTTACAAA, TATGTAAAACATTTACACA, CATGTAAAATATTTACATA

Regulated gene orthologs, most conserved first:
- gntR1 (Gluconate utilization transcriptional regulator GntR, RpiR family): 2 of 2 genomes (LACR_2498, L54944)
- ywhA (hypothetical protein): 2 of 2 genomes (LACR_2499, L55836)
- gntZ1 (6-phosphogluconate dehydrogenase, decarboxylating (EC 1.1.1.44)): 2 of 2 genomes (LACR_2497, L53699)
- gntK (Gluconokinase (EC 2.7.1.12)): 2 of 2 genomes (LACR_2496, L52019)
- gntZ2 (6-phosphogluconate dehydrogenase, decarboxylating (EC 1.1.1.44)): 2 of 2 genomes (LACR_0642, L0046)

Regulog: GntR1 - Streptococcaceae
Biological process: Gluconate utilization
Effector: Gluconate
Regulator family: RpiR
